Pathway: LPS lipid A biosynthesis
Organism: Burkholderia cenocepacia (strain HI2424)

Class: Bacterial outer membrane biogenesis

Member: Bifunctional protein GlmU, gene glmU (Bcen2424_2981), UniProt A0KB52, EC 2.7.7.23, 2.3.1.157
  alpha-D-glucosamine 1-phosphate + acetyl-CoA = N-acetyl-alpha-D-glucosamine 1-phosphate + CoA + H(+) [RHEA:13725]
  N-acetyl-alpha-D-glucosamine 1-phosphate + UTP + H(+) = UDP-N-acetyl-alpha-D-glucosamine + diphosphate [RHEA:13509]
  Cofactors: Mg(2+)
  Location: Cytoplasm
  Function: Catalyzes the last two sequential reactions in the de novo biosynthetic pathway for UDP-N-acetylglucosamine (UDP-GlcNAc). The C-terminal domain catalyzes the transfer of acetyl group from acetyl coenzyme A to glucosamine-1-phosphate (GlcN-1-P) to produce N-acetylglucosamine-1-phosphate (GlcNAc-1-P), which is converted into UDP-GlcNAc by the transfer of uridine 5-monophosphate (from uridine 5-triphosphate), a reaction catalyzed by the N-terminal domain.
  Evidence for the pathway: by sequence model
Member: Lipid-A-disaccharide synthase, gene lpxB (Bcen2424_2006), UniProt A0K8D0, EC 2.4.1.182
  a lipid X + a UDP-2-N,3-O-bis[(3R)-3-hydroxyacyl]-alpha-D-glucosamine = a lipid A disaccharide + UDP + H(+) [RHEA:67828]
  Evidence for the pathway: by sequence model
Member: UDP-3-O-acylglucosamine N-acyltransferase, gene lpxD (Bcen2424_2009), UniProt A0K8D3, EC 2.3.1.191
  a UDP-3-O-[(3R)-3-hydroxyacyl]-alpha-D-glucosamine + a (3R)-hydroxyacyl-[ACP] = a UDP-2-N,3-O-bis[(3R)-3-hydroxyacyl]-alpha-D-glucosamine + holo-[ACP] + H(+) [RHEA:53836]
  Function: Catalyzes the N-acylation of UDP-3-O-acylglucosamine using 3-hydroxyacyl-ACP as the acyl donor. Is involved in the biosynthesis of lipid A, a phosphorylated glycolipid that anchors the lipopolysaccharide to the outer membrane of the cell.
  Evidence for the pathway: by sequence model
